Pyruvate Protects Brain Against Ischemia-Reperfusion Injury by Activating Erythropoietin Signaling Pathway
Pyruvate Protects Brain Against Ischemia-Reperfusion Injury by Activating Erythropoietin Signaling Pathway. Myoung-Gwi Ryou, et al. Stroke. ;43(4):1101-1107. PMC3314723, F6

See text for details. ROS, reactive oxygen species; PHD, prolyl hydroxylase; α-KG, α-ketoglutarate; VHL, von Hippel-Lindau tumor-suppressor protein; (Ub)n, polyubiquitinylation.

Candidate Mus musculus genes, from OCR of the figure and alias matching: Hif1a, Vhl, Epo
